Relations of Homo sapiens STK25 in HumanCyc, through Pathway Commons
These relations were computed from reaction records, so a cited paper may support only one of the underlying steps.

STK25 catalyses a step that follows the step catalysed by OGA [PMID 11788610].